urea cycle

Organism: Saccharomyces cerevisiae S288C
Source: YeastCyc 27.5

Identifier: PWY-4984
Synonyms: Krebs ornithine cycle; Krebs-Henseleit cycle
Pathway class: Nitrogen Compound Metabolism
Evidence: experimental
References: PMID 11946245

Reactions in order:
1. 2 ATP + hydrogencarbonate + ammonium => 2 ADP + phosphate + carbamoyl phosphate + 2 H+ (EC 6.3.4.16; RXN-13202)
   enzyme: bifunctional carbamoylphosphate synthetase/aspartate transcarbamylase, encoded by URA2 (YJL130C)
2. L-ornithine + carbamoyl phosphate => H+ + L-citrulline + phosphate (EC 2.1.3.3; ORNCARBAMTRANSFER-RXN)
   enzyme: ornithine carbamoyltransferase, gene not recorded
   follows step 5
3. L-aspartate + L-citrulline + ATP => H+ + L-arginino-succinate + diphosphate + AMP (EC 6.3.4.5; ARGSUCCINSYN-RXN)
   enzyme: arginosuccinate synthetase, encoded by ARG1 (YOL058W)
4. L-arginino-succinate => L-arginine + fumarate (EC 4.3.2.1; ARGSUCCINLYA-RXN)
   enzyme: argininosuccinate lyase, encoded by ARG4 (YHR018C)
5. H2O + L-arginine => urea + L-ornithine (EC 3.5.3.1; ARGINASE-RXN)
   enzyme: arginase, encoded by CAR1 (YPL111W); cofactors: Zn2+, Mn2+; Km L-arginine 15700 µM; evidence: experimental, PMID 2404017

Genes (7): URA2, ARG1, ARG4, CAR1, ARG3, CPA1, CPA2
